 (BioModels MODEL2408040003): *Valine, leucine, and isoleucine degradation
Organism: an unnamed organism
20 reactions and 13 genes.

reaction | equation | compartment | EC | gene rule | PMID
aldehyde dehydrogenase (NAD), mitochondrial | H2O + NAD+ + Acetaldehyde → 2 H + Nicotinamide adenine dinucleotide reduced + Acetate | mitochondria | 1.2.1.3 | LdBPK_251160 | -
aldehyde dehydrogenase (D-Glucuronolactone, NADH) | 2 H2O + NAD+ + D_Glucurone → 3 H + Nicotinamide adenine dinucleotide reduced + D_Glucarate | mitochondria | 1.2.1.3 | LdBPK_251160 | -
aldehyde dehydrogenase (methylmalonate semialdehyde, NAD) | H2O + NAD+ + S Methylmalonate semialdehyde → 2 H + Nicotinamide adenine dinucleotide reduced + Methylmalonate | mitochondria | 1.2.1.3 | LdBPK_251160 | -
aldehyde dehydrogenase (NAD), mitochondrial | H2O + NAD+ + Indole 3 acetaldehyde → 2 H + Nicotinamide adenine dinucleotide reduced + Indole 3 acetate | mitochondria | 1.2.1.3 | LdBPK_251160 | -
3-hydroxyisobutyryl-CoA hydrolase | H2O + S 3 Hydroxyisobutyryl CoA → Coenzyme_A + 2 H + 3 Hydroxy 2 methylpropanoate | mitochondria | 3.1.2.4 | LdBPK_323820 or LdBPK_323810 | -
S-(2-Methylbutanoyl)-dihydrolipoamide | Coenzyme_A + S 2 Methylbutanoyl dihydrolipoamide → Dihydrolipoamide + 2 Methylbutanoyl CoA | mitochondria | 2.3.1.168 | LdBPK_050180 or LdBPK_250020 | -
S-(2-Methylpropanoyl)-dihydrolipoamide | Coenzyme_A + S 2 Methylpropanoyl dihydrolipoamide → Dihydrolipoamide + Isobutyryl_CoA | mitochondria | 2.3.1.168 | LdBPK_250020 or LdBPK_050180 | -
S-(3-Methylbutanoyl)-dihydrolipoamide | Coenzyme_A + S 3 Methylbutanoyl dihydrolipoamide → Dihydrolipoamide + Isovaleryl_CoA | mitochondria | 2.3.1.168 | LdBPK_250020 or LdBPK_050180 | -
isovaleryl-coA dehydrogenase | FAD + Isovaleryl_CoA → FADH2 + 3 Methylbut 2 enoyl CoA | mitochondria | 1.3.8.4 | LdBPK_270790 | -
Methylcrotonoyl-CoA carboxylase | 3 Methylbut 2 enoyl CoA + ATP + Bicarbonate → H + ADP + Phosphate + 3 Methylglutaconyl CoA | mitochondria | 6.4.1.4 | LdBPK_110600 and LdBPK_313260 | -
acetyl-CoA C-acyltransferase (3-ketoacyl-coa thiolase-like protein) | Coenzyme_A + 2 Methyl 3 acetoacetyl CoA → Acetyl_CoA + Propanoyl_CoA | mitochondria | 2.3.1.16 | LdBPK_230860 or LdBPK_311660 | -
isoleucine transaminase, mitochondrial | 2_Oxoglutarate + L_Isoleucine ⇌ L_Glutamate + S 3 Methyl 2 oxopentanoate | mitochondria | 2.6.1.42 | LdBPK_271950 | -
3-Methyl-2-oxopentanoate:lipoamide oxidoreductase(decarboxylating and acceptor-2-methylpropanoylating) | H + Lipoamide + S 3 Methyl 2 oxopentanoate → CO2 + S 2 Methylbutanoyl dihydrolipoamide | mitochondria | 1.2.4.4 | LdBPK_211670 and LdBPK_350050 | -
leucine transaminase, mitochondrial | 2_Oxoglutarate + L_Leucine ⇌ L_Glutamate + 4 Methyl 2 oxopentanoate | mitochondria | 2.6.1.42 | LdBPK_271950 | -
3-methyl-2-oxobutanoate dehydrogenase (2-methylpropanoyl-transferring). | H + Lipoamide + 4 Methyl 2 oxopentanoate → CO2 + S 3 Methylbutanoyl dihydrolipoamide | mitochondria | 1.2.4.4 | LdBPK_211670 and LdBPK_350050 | -
valine transaminase | 2_Oxoglutarate + L_Valine ⇌ L_Glutamate + 3 Methyl 2 oxobutanoate | mitochondria | 2.6.1.42 | LdBPK_271950 | -
3-Methyl-2-oxobutanoate:lipoamide oxidoreductase(decarboxylating and acceptor-2-methylpropanoylating) | H + Lipoamide + 3 Methyl 2 oxobutanoate → CO2 + S 2 Methylpropanoyl dihydrolipoamide | mitochondria | 1.2.4.4 | LdBPK_211670 and LdBPK_350050 | -
isoleucine transaminase, mitochondrial | 2_Oxoglutarate + L_Isoleucine ⇌ L_Glutamate + S 3 Methyl 2 oxopentanoate | cytosol | 2.6.1.42 | LdBPK_271950 | -
leucine transaminase, mitochondrial | 2_Oxoglutarate + L_Leucine ⇌ L_Glutamate + 4 Methyl 2 oxopentanoate | cytosol | 2.6.1.42 | LdBPK_271950 | -
valine transaminase | 2_Oxoglutarate + L_Valine ⇌ L_Glutamate + 3 Methyl 2 oxobutanoate | cytosol | 2.6.1.42 | LdBPK_271950 | -

Genes: LdBPK_050180, LdBPK_250020, LdBPK_230860, LdBPK_311660, LdBPK_270790, LdBPK_251160, LdBPK_323820, LdBPK_323810, LdBPK_110600, LdBPK_313260, LdBPK_211670, LdBPK_350050, LdBPK_271950